Hexestrol
Homo sapiens, Comparative Toxicogenomics Database, MeSH D006589

Hexestrol results in increased expression of mRNA:
- ABHD2, AREG, CA12, CCND1, CD44, CXCL12, EGR3, FHL2, FOXC1, JAK2, MYB, MYBL1, NMRK1, OLFM1, PDZK1, PGR, PLAUR, PRSS23, PTGES, RAPGEFL1, RBBP8, RCL1, SGK1, SGK3, SIAH2, SMOX, SVIL, TFAP2C, WWC1 (PMID 26865669)
- GREB1, TFF1 (PMID 35307500)

Hexestrol results in decreased expression of mRNA:
- ALAD, CCNG2, CLMN, DYRK2, EPHA4, ID3, KYNU, PIK3R3, PLEKHF2, SSBP2, TFAP2A, TFPI (PMID 26865669)

Hexestrol results in decreased activity of protein:
- AKR1C1, AKR1C2, AKR1C3, AKR1C4 (PMID 12604236)
- SULT1E1 (PMID 16914110)

Hexestrol binds to protein:
- ESR1 (PMID 19233257)

Hexestrol results in increased activity of protein:
- NR1I3 (PMID 28927721)

Interactions in context:
- Hexestrol inhibits the reaction [[6-fluorotestosterone co-treated with Norgestrel] binds to and results in increased activity of AR protein] (PMID 33049310)
- Hexestrol inhibits the reaction [Stanozolol binds to and results in increased activity of AR protein] (PMID 29162470)
- afimoxifene inhibits the reaction [Hexestrol binds to and results in increased activity of ESR1 protein] (PMID 33049310)
- Hexestrol binds to and affects the activity of ESR1 protein (PMID 18976723)
- Hexestrol binds to and results in increased activity of ESR1 protein (PMID 20362049, 20435135, 26865669)
- Hexestrol inhibits the reaction [16 alpha-iodoestradiol binds to ESR1 protein] (PMID 9048584)
- Hexestrol promotes the reaction [ESR1 protein alternative form binds to ESR1 protein alternative form] (PMID 19233257)
- Hexestrol promotes the reaction [ESR1 protein modified form binds to NCOA1 protein modified form] (PMID 23383871)
- Hexestrol promotes the reaction [ESR1 protein modified form binds to NRIP1 protein modified form] (PMID 23383871)
- Hexestrol binds to and results in increased activity of ESR2 protein (PMID 33049310)
- Hexestrol binds to and results in increased activity of NR1I2 protein (PMID 20869355, 33049310)
- Hexestrol binds to and results in increased activity of NR1I3 protein alternative form (PMID 20869355)
- Hexestrol binds to and results in increased activity of THRB protein (PMID 33049310)

Effects on cell and tissue processes:
- Hexestrol results in increased positive regulation of cell population proliferation, in MCF-7 Cells (PMID 35307500)
- Hexestrol results in increased positive regulation of mitotic cell cycle, in MCF-7 Cells (PMID 35307500)
- Hexestrol affects regulation of intracellular estrogen receptor signaling pathway, in MCF-7 Cells (PMID 26865669)
- [[Aroclors co-treated with Glutathione co-treated with Uridine Diphosphate Glucuronic Acid co-treated with Phosphoadenosine Phosphosulfate] results in increased xenobiotic metabolic process] inhibits the reaction [Hexestrol binds to and results in increased activity of ESR1 protein], in Bone and Bones, Cell Line, Tumor (PMID 29162470)
